Pathway: L-methionine biosynthesis via salvage pathway
Organism: Xanthomonas campestris pv. campestris (strain B100)

Class: Amino-acid biosynthesis

Sub-pathway: L-methionine from S-methyl-5-thio-alpha-D-ribose 1-phosphate
Step 1 of 6: Methylthioribose-1-phosphate isomerase, gene mtnA (xcc-b100_2687), UniProt B0RUX9, EC 5.3.1.23
  5-(methylsulfanyl)-alpha-D-ribose 1-phosphate = 5-(methylsulfanyl)-D-ribulose 1-phosphate [RHEA:19989]
  Function: Catalyzes the interconversion of methylthioribose-1-phosphate (MTR-1-P) into methylthioribulose-1-phosphate (MTRu-1-P).
  Evidence for the pathway: by sequence model
Step 2 of 6: Methylthioribulose-1-phosphate dehydratase, gene mtnB (xcc-b100_2107), UniProt B0RSM5, EC 4.2.1.109
  5-(methylsulfanyl)-D-ribulose 1-phosphate = 5-methylsulfanyl-2,3-dioxopentyl phosphate + H2O [RHEA:15549]
  Cofactors: Zn(2+)
  Evidence for the pathway: by sequence model
Step 3 of 6: Enolase-phosphatase E1, gene mtnC (xcc-b100_2105), UniProt B0RSM3, EC 3.1.3.77
  5-methylsulfanyl-2,3-dioxopentyl phosphate + H2O = 1,2-dihydroxy-5-(methylsulfanyl)pent-1-en-3-one + phosphate [RHEA:21700]
  Cofactors: Mg(2+)
  Evidence for the pathway: by sequence model
Step 4 of 6: Enolase-phosphatase E1, gene mtnC (xcc-b100_2105), UniProt B0RSM3, EC 3.1.3.77
  5-methylsulfanyl-2,3-dioxopentyl phosphate + H2O = 1,2-dihydroxy-5-(methylsulfanyl)pent-1-en-3-one + phosphate [RHEA:21700]
  Cofactors: Mg(2+)
  Evidence for the pathway: by sequence model
Step 5 of 6: Acireductone dioxygenase, gene mtnD (xcc-b100_2106), UniProt B0RSM4, EC 1.13.11.54, 1.13.11.53
  1,2-dihydroxy-5-(methylsulfanyl)pent-1-en-3-one + O2 = 3-(methylsulfanyl)propanoate + CO + formate + 2 H(+) [RHEA:14161]
  1,2-dihydroxy-5-(methylsulfanyl)pent-1-en-3-one + O2 = 4-methylsulfanyl-2-oxobutanoate + formate + 2 H(+) [RHEA:24504]
  Cofactors: Fe(2+), Ni(2+)
  Function: Catalyzes 2 different reactions between oxygen and the acireductone 1,2-dihydroxy-3-keto-5-methylthiopentene (DHK-MTPene) depending upon the metal bound in the active site. Fe-containing acireductone dioxygenase (Fe-ARD) produces formate and 2-keto-4-methylthiobutyrate (KMTB), the alpha-ketoacid precursor of methionine in the methionine recycle pathway. Ni-containing acireductone dioxygenase (Ni-ARD) produces methylthiopropionate, carbon monoxide and formate, and does not lie on the methionine recycle pathway.
  Evidence for the pathway: by sequence model
